Pathway figure: Flavonoids biosynthetic pathway []
Paper: Rol genes enhance the biosynthesis of antioxidants in Artemisia carvifolia Buch. Erum Dilshad, et al. BMC Plant Biol. 2016;16:125. PMC4890517, F1
